5-HTP metabolic pathway and its function
Advances in the Microbial Synthesis of 5-Hydroxytryptophan. Xin-Xin Liu, et al. Front Bioeng Biotechnol. 2021;9:624503. PMC7901931, F1

The 5-HTP metabolic pathway and its function.
